Category: class a rhodopsin melatonin melatonin
Organism: Homo sapiens
Source: GPCRdb, functional category of intercellular communication
Parent category: receptor

Members (2):
MTNR1A, MTNR1B